Left side:
- (2E)-octenoyl-[ACP]: GENERIC:9635; reactive part O-(S-(2E)-octenoylpantetheine-4'-phosphoryl)-L-serine residue (CHEBI:78462)
- NADH [NADH(2−)]: CHEBI:57945; formula C21H27N7O14P2, charge -2; SMILES NC(=O)C1=CN([C@@H]2O[C@H](COP(=O)([O-])OP(=O)([O-])OC[C@H]3O[C@@H](n4cnc5c(N)ncnc54)[C@H](O)[C@@H]3O)[C@@H](O)[C@H]2O)C=CC1
- H(+) [hydron]: CHEBI:15378; formula H, charge 1; SMILES [H+]
Right side:
- octanoyl-[ACP]: GENERIC:9636; reactive part O-(S-octanoylpantetheine-4'-phosphoryl)-L-serine residue (CHEBI:78463)
- NAD(+) [NAD(1−)]: CHEBI:57540; formula C21H26N7O14P2, charge -1; SMILES NC(=O)c1ccc[n+]([C@@H]2O[C@H](COP(=O)([O-])OP(=O)([O-])OC[C@H]3O[C@@H](n4cnc5c(N)ncnc54)[C@H](O)[C@@H]3O)[C@@H](O)[C@H]2O)c1
Reaction SMILES (left to right): *N[C@@H](COP(=O)([O-])OCC(C)(C)[C@@H](O)C(=O)NCCC(=O)NCCSC(=O)/C=C/CCCCC)C(*)=O.NC(=O)C1=CN([C@@H]2O[C@H](COP(=O)([O-])OP(=O)([O-])OC[C@H]3O[C@@H](N4C=NC5=C4N=CN=C5N)[C@H](O)[C@@H]3O)[C@@H](O)[C@H]2O)C=CC1.[H+]>>*N[C@@H](COP(=O)([O-])OCC(C)(C)[C@@H](O)C(=O)NCCC(=O)NCCSC(=O)CCCCCCC)C(*)=O.NC(=O)C1=CC=C[N+]([C@@H]2O[C@H](COP(=O)([O-])OP(=O)([O-])OC[C@H]3O[C@@H](N4C=NC5=C4N=CN=C5N)[C@H](O)[C@@H]3O)[C@@H](O)[C@H]2O)=C1
Status: approved, chemically balanced.

Enzymes curated in Swiss-Prot (1 proteins, 1 organisms):
- Mycobacterium tuberculosis (strain ATCC 25618 / H37Rv): inhA, Enoyl-[acyl-carrier-protein] reductase [NADH] (P9WGR1; physiological direction left-to-right; experimental; PMID:7599116)

Literature: PMID:7599116

These participants make up RHEA:41528: (2E)-octenoyl-[ACP] + NADH + H(+) = octanoyl-[ACP] + NAD(+)
